Curated model of A. baumannii AYE (BioModels MODEL2406250007): ILE transport
Organism: Acinetobacter baumannii AYE
2 reactions and 1 gene.

- ATP [cytosol] + H2O [cytosol] + L-Isoleucine [extracellular space] → ADP [cytosol] + H+ [cytosol] + L-Isoleucine [cytosol] + Phosphate [cytosol]. L-isoleucine transport via ABC system, no gene assigned.
- H+ [extracellular space] + L-Isoleucine [extracellular space] → H+ [cytosol] + L-Isoleucine [cytosol]. L isoleucine reversible transport via proton symport, encoded by ABAYE_RS08425.